2-hydroxyspirilloxanthin (cpd33762) in ModelSEED biochemistry

formula C42H60O3, charge 0, mass 612.934; SMILES COC(C)(C)C/C=C/C(C)=C/C=C/C(C)=C/C=C/C(C)=C/C=C/C=C(C)/C=C/C=C(C)/C=C/C=C(C)/C=C/C(O)C(C)(C)OC; InChIKey AVHQKPCIRVFOIC-MRLRKSOKSA-N

Synonyms: (3E,3'E)-1,1'-dimethoxy-3,3',4,4'-tetradehydro-1,1',2,2'-tetrahydro-psi,psi-caroten-2-ol; spirilloxanthin-2-ol

MetaCyc CPD-16861; ChEBI 91227

Formed in:
- O2 + 2 H+ + Spirilloxanthin + 2 Reduced-ferredoxins <=> H2O + 2 Oxidized-ferredoxins + 2-hydroxyspirilloxanthin (rxn47595)
- O2 + 2 H+ + Spirilloxanthin + 2 reduced [2Fe-2S]-[ferredoxin] <=> H2O + 2-hydroxyspirilloxanthin + 2 oxidized [2Fe-2S]-[ferredoxin] (rxn52794)
Consumed in:
- O2 + 2 H+ + 2 Reduced-ferredoxins + 2-hydroxyspirilloxanthin <=> H2O + 2 Oxidized-ferredoxins + 2,2-dihydroxyspirilloxanthin (rxn43574)
- O2 + 2 H+ + 2-hydroxyspirilloxanthin + 2 reduced [2Fe-2S]-[ferredoxin] <=> H2O + 2,2-dihydroxyspirilloxanthin + 2 oxidized [2Fe-2S]-[ferredoxin] (rxn52795)